EC 1.6.1.1: NAD(P)+ transhydrogenase (Si-specific) (BRENDA) (part 2 of 2)

Protein in Pisum sativum: pea [Bykova 1999]
Substrates and products in Pisum sativum: NADP+ + NADH -> NADPH + NAD+ (4B-specific for NAD(P)H) [Bykova 1999]
Specific activity in Pisum sativum: 0.0094 µmol/min/mg (activity in inside-out mitochondrial particles from leaf) [Bykova 1999]
Localisation in Pisum sativum: mitochondrion (inside-out submitochondrial particles) [Bykova 1999]

Protein in Chromatium sp.: studied in [Rydström 1976]
Substrates and products in Chromatium sp.: NADP+ + NADH <=> NADPH + NAD+ (poorly reversible) [Rydström 1976]
Inhibitors (-) in Chromatium sp.: 2'-AMP [Rydström 1976]
Specific activity in Chromatium sp.: 24 µmol/min/mg [Rydström 1976]

Substrates and products in Escherichia coli JM109: NADH + thio-NADP+ <=> NAD+ + thio-NADPH [Mouri 2009]; NADP+ + NADH <=> NADPH + NAD+ [Mouri 2009]

Protein in Escherichia coli BW25113: studied in [Haverkorn van Rijsewijk 2016]
Natural substrates and products in Escherichia coli BW25113: NADPH + NAD+ -> NADP+ + NADH [Haverkorn van Rijsewijk 2016]

References:
[Bykova 1999] Bykova, N.V.; Rasmusson, A.G.; Igamberdiev, A.U.; Gardestrom, P.; Moller, I.M. Two separate transhydrogenase activities are present in plant mitochondria (1999), Biochem. Biophys. Res. Commun., 265, 106-111.
[Rydström 1976] Rydström, J.; Hoek, J.B.; Ernster, L. Nicotinamide nucleotide transhydrogenases (1976), The Enzymes, 3rd Ed. (Boyer, P. D. , ed. ), 13, 51-88.
[Mouri 2009] Mouri, T.; Shimizu, T.; Kamiya, N.; Goto, M.; Ichinose, H. Design of a cytochrome P450BM3 reaction system linked by two-step cofactor regeneration catalyzed by a soluble transhydrogenase and glycerol dehydrogenase (2009), Biotechnol. Prog., 25, 1372-1378.
[Haverkorn van Rijsewijk 2016] Haverkorn van Rijsewijk, B.R.; Kochanowski, K.; Heinemann, M.; Sauer, U. Distinct transcriptional regulation of the two Escherichia coli transhydrogenases PntAB and UdhA (2016), Microbiology, 162, 1672-1679 .